De novo sphingomyelin synthesis (Human) CerS5
GO-CAM causal activity model. Organism: Homo sapiens.
Gene products: CERS5, CERT1, DEGS1, KDSR, SGMS1, SPTLC1, SPTLC2, SPTSSA

Activities:
1. serine C-palmitoyltransferase activity, enabled by serine palmitoyltransferase complex (made of SPTLC1, SPTLC2, SPTSSA) [PMID 19416851]
   palmitoyl-CoA(4-) (located in cytoplasmic side of endoplasmic reticulum membrane) + L-serine zwitterion (located in cytoplasmic side of endoplasmic reticulum membrane) => 3-dehydrosphinganinium(1+) (located in cytoplasmic side of endoplasmic reticulum membrane) [PMID 19416851]
   occurs in: cytoplasmic side of endoplasmic reticulum membrane [PMID 19416851]
   part of: ceramide biosynthetic process (part of sphingomyelin biosynthetic process) [PMID 14685229]
2. 3-dehydrosphinganine reductase activity, enabled by KDSR [PMID 15328338]
   3-dehydrosphinganinium(1+) (located in cytoplasmic side of endoplasmic reticulum membrane) => sphinganine(1+) (located in cytoplasmic side of endoplasmic reticulum membrane) [PMID 36170811]
   occurs in: cytoplasmic side of endoplasmic reticulum membrane [PMID 15328338]
   part of: ceramide biosynthetic process (part of sphingomyelin biosynthetic process) [GO_REF:0000024]
3. sphingosine N-acyltransferase activity, enabled by CERS5 [PMID 29632068]
   fatty acyl-CoA(4-) (located in cytoplasmic side of endoplasmic reticulum membrane) + sphinganine(1+) (located in cytoplasmic side of endoplasmic reticulum membrane) => N-acylsphinganine (located in cytoplasmic side of endoplasmic reticulum membrane) [PMID 29632068]
   occurs in: cytoplasmic side of endoplasmic reticulum membrane [GO_REF:0000024]
   part of: ceramide biosynthetic process (part of sphingomyelin biosynthetic process) [PMID 14685229]
4. sphingolipid delta-4 desaturase activity, enabled by DEGS1 [PMID 30620338]
   N-acylsphinganine (located in cytoplasmic side of endoplasmic reticulum membrane) => N-acylsphingosine (located in cytoplasmic side of endoplasmic reticulum membrane) [PMID 30242129, PMID 30620338]
   occurs in: cytoplasmic side of endoplasmic reticulum membrane [GO_REF:0000024]
   part of: ceramide biosynthetic process (part of sphingomyelin biosynthetic process) [PMID 14685229]
5. sphingomyelin synthase activity, enabled by SGMS1 [PMID 30242129]
   N-acylsphingosine (located in cytoplasmic side of trans-Golgi network membrane) + 1,2-diacyl-sn-glycero-3-phosphocholine (located in trans-Golgi network membrane) => sphingomyelin d18:1 (located in lumenal side of trans-Golgi network membrane) + 1,2-diacyl-sn-glycerol (located in cytoplasmic side of Golgi membrane) [PMID 30242129]
   occurs in: Golgi trans cisterna membrane [PMID 30242129]
   part of: sphingomyelin biosynthetic process [PMID 30242129]
6. ceramide transfer activity, enabled by CERT1 [PMID 15596449]
   N-acylsphingosine (located in cytoplasmic side of endoplasmic reticulum membrane) => N-acylsphingosine (located in cytoplasmic side of trans-Golgi network membrane) [PMID 15596449]
   occurs in: endoplasmic reticulum-trans-Golgi network membrane contact site [PMID 14685229]
   part of: sphingomyelin biosynthetic process [PMID 14685229]